Reaction: CO2 + ubiquinol-8 + acetate = pyruvate + ubiquinone-2 + H2O
Not balanced or not checked.
Compounds:
- CO2 (MNXM13; chebi:16526), CO2, charge 0, SMILES O=C=O
- ubiquinol-8 (MNXM191; chebi:61682), C49H76O4, charge 0, SMILES COC1=C(O)C(C)=C(C/C=C(\C)CC/C=C(\C)CC/C=C(\C)CC/C=C(\C)CC/C=C(\C)CC/C=C(\C)CC/C=C(\C)CCC=C(C)C)C(O)=C1OC
- acetate (MNXM26; chebi:30089), C2H3O2, charge -1, SMILES CC(=O)[O-]
- pyruvate (MNXM23; chebi:15361), C3H3O3, charge -1, SMILES CC(=O)C(=O)[O-]
- ubiquinone-2 (MNXM723089; chebi:46372), C19H26O4, charge 0, SMILES COC1=C(OC)C(=O)C(C/C=C(\C)CCC=C(C)C)=C(C)C1=O
- H2O (WATER; mnx:WATER), H2O, charge 0, SMILES [H]O[H]

The same reaction in each source database:
- ModelSEED: H2O + Pyruvate + Q = CO2 + Acetate + Ubiquinol-8

Names: pyruvate oxidase; POX

Source identifiers: ModelSEED rxn13891
MetaNetX MNXR144899
